Dynamic m6A mRNA Methylation Reveals the Role of METTL3/14-m6A-MNK2-ERK Signaling Axis in Skeletal Muscle Differentiation and Regeneration
Dynamic m6A mRNA Methylation Reveals the Role of METTL3/14-m6A-MNK2-ERK Signaling Axis in Skeletal Muscle Differentiation and Regeneration. Shu-Juan Xie, et al. Front Cell Dev Biol. 2021;9:744171. PMC8517268, F7

A model of METTL3/14 target MNK2 via m6A modification and then modulate ERK signaling pathway during skeletal muscle differentiation and regeneration. Tissue renewal and muscle regeneration largely rely on the activation and proliferation of muscular satellite cells, the expression of METTL3 and METTL14 is increased on the early stage of regeneration after injury, then promotes MNK2 expression and favors to accelerate regeneration. In differentiating myoblasts, m6A modification and core methyltransferases METTL3 and METTL14 are down-regulated, METTL3/14 target MNK2 directly then regulate ERK signaling to block myogenesis, so decreased expression of METTL3/14 is essential for skeletal muscle differentiation. Additionally, the m6A modified Mnk2 is recognized by YTHDF1.

Possible Homo sapiens genes, matched automatically to the figure's text: METTL3, METTL14, YTHDF1
Possible Mus musculus genes, matched automatically to the figure's text: Mettl3, Mettl14, Ythdf1, te
